Reaction: 3 a reduced ferredoxin [iron-sulfur] cluster (MNXM169) + 5 NADP(+) (MNXM5) = 3 an oxidized ferredoxin [iron-sulfur] cluster (MNXM178) + 5 NADPH (MNXM738702)
Not balanced or not checked.
Compounds:
- a reduced ferredoxin [iron-sulfur] cluster (MNXM169; metacycM:Reduced-ferredoxins), Fe2S2*8, charge 1, SMILES [*][*][Fe+2]1([*][*])[S-2][Fe+3]([*][*])([*][*])[S-2]1
- NADP(+) (MNXM5; chebi:58349), C21H25N7O17P3, charge -3, SMILES NC(=O)C1=CC=C[N+]([C@@H]2O[C@H](COP(=O)([O-])OP(=O)([O-])OC[C@H]3O[C@@H](N4C=NC5=C4N=CN=C5N)[C@H](OP(=O)([O-])[O-])[C@@H]3O)[C@@H](O)[C@H]2O)=C1
- an oxidized ferredoxin [iron-sulfur] cluster (MNXM178; metacycM:Oxidized-ferredoxins), Fe2S2*8, charge 2, SMILES [*][*][Fe+3]1([*][*])[S-2][Fe+3]([*][*])([*][*])[S-2]1
- NADPH (MNXM738702; chebi:57783), C21H26N7O17P3, charge -4, SMILES NC(=O)C1=CN([C@@H]2O[C@H](COP(=O)([O-])OP(=O)([O-])OC[C@H]3O[C@@H](N4C=NC5=C4N=CN=C5N)[C@H](OP(=O)([O-])[O-])[C@@H]3O)[C@@H](O)[C@H]2O)C=CC1

The same reaction in each source database:
- ModelSEED: 5 NADP + 5 H+ + 3 Reducedferredoxin = 5 NADPH + 3 Oxidizedferredoxin

Names: R_Ferredoxin_NADP__oxidoreductase; R_Ferredoxin_NADP_oxidoreductase; R_R01195_p

Source identifiers: ModelSEED rxn31414
MetaNetX MNXR179788
